Candidate Homo sapiens genes, from OCR of the figure and alias matching: PTEN, GSK3B, CTNNB1, CD24

Caption: Schematic of signal transduction in MMTV-Pax8PPARγ mice. Pax8PPARγ is envisioned to act in a dominant-negative fashion to block PPARγ-dependent inactivation of ER through the proteasomal pathway, promote PGC-1 coactivation of ER, and block PPARγ-mediated transactivation of PTEN. Reduced PTEN activates PI3K and Ras/ERK and AKT, which Inhibit GSK3β and activate β-catenin/TCF signaling. ERK may stimulate ER transcription through AP-1 downstream of ERK. Although, ERK is known to phosphorylate and stabilize ER, pSer104/106ER levels were not altered in the mammary gland of MMTV-Pax8PPARγ vs. wild-type mice. ER may also be phosphorylated by AKT and GSK3β (thin lines), but this has not been examined. Activation of ER and PI3K signaling are believed to increase stem and progenitor cell expansion and ER+ tumors following progestin/DMBA carcinogenesis. It is controversial whether mammary stem cells are ER+.
Paper: Inhibition of Peroxisome Proliferator-Activated Receptorγ Increases Estrogen Receptor-Dependent Tumor Specification. Yuzhi Yin, et al. Cancer Res. ;69(2):687-694. PMC3693579, Figure 5
Pathway figure: Signal transduction in MMTV-Pax8PPARG mice
